Text mining of the figure suggests these Homo sapiens genes: IFNAR1, JAK1, STAT2, STAT1, TYK2, IFNAR2, IRF9
Text mining of the figure suggests these Mus musculus genes: Ifnar1, Jak1, Ifna, Stat2, Stat1, Tyk2, Ifnar2, Irf9

Caption: JAK-STAT signaling in response to mosquito-borne flavivirus infection and its antagonism in humans (A) and mosquitoes (B). (A) Following their production and release from human cells, type I IFNs (IFN-α and -β) bind to their cognate IFN-α receptor subunits 1 or 2 (IFNAR1 and IFNAR2) []. IFNAR activation results in phosphorylation of JAK1 and tyrosine kinase 2 (Tyk2) and the subsequent activation and homo- or heterodimerization of STAT1 or STAT2 []. STAT proteins then associate with IRF9 forming the interferon-stimulated genes factor 3 (ISGF3) complex which is translocated to the nucleus, promoting the transcription of IFN-stimulated genes (ISGs) [,]. (B) The JAK-STAT pathway in mosquitoes is activated upon the binding of the unpaired ligand (Upd) to the transmembrane receptor Domeless (Dome), an ortholog of the mammalian type I cytokine receptor during development [,]. The JAK-STAT pathway is also activated by the binding of Vago, an insect cytokine-like factor, to an unknown receptor which may suggest that Vago acts in a manner similar to IFNs in human cells []. Notably, Vago is induced via the RNAi pathway dsRNA sensor Dicer-2, indicating a cross-talk between these pathways in mosquitoes []. The binding of Upd and Vago to their cognate receptors leads to the phosphorylation of Hop, a homolog of the mammalian kinase JAK [], which then results in phosphorylation of mosquito STAT proteins, which show a high degree of similarity to mammalian STAT5 []. STAT proteins are then translocated to the nucleus and consequently induce the transcription of JAK-STAT-regulated genes []. However, virus-encoded antagonists of mosquito-borne flaviviruses (DENV in purple, ZIKV in green, WNV in light blue, JEV in orange, YFV in black) are able to block these pathways in humans and mosquitoes. See main text for details.
Paper: Innate Immune Antagonism of Mosquito-Borne Flaviviruses in Humans and Mosquitoes. Ahmed M. E. Elrefaey, et al. Viruses. 2021 Nov;13(11):2116. PMC8624719, F3
Pathway figure: Innate Immune Antagonism of Mosquito-Borne Flaviviruses in Humans and Mosquitoes
